MNXR186907: reaction in the MetaNetX namespace

Reaction: beta-Isorenieratene (MNXM7128) = chlorobactene (MNXM7163)
Mass and charge balanced.
Compounds:
- beta-Isorenieratene (MNXM7128; chebi:80461), C40H52, charge 0, SMILES CC1=CC=C(C)C(/C=C/C(C)=C/C=C/C(C)=C/C=C/C=C(C)/C=C/C=C(C)/C=C/C2=C(C)CCCC2(C)C)=C1C
- chlorobactene (MNXM7163; chebi:80167), C40H52, charge 0, SMILES CC(C)=CCC/C(C)=C/C=C/C(C)=C/C=C/C(C)=C/C=C/C=C(C)/C=C/C=C(C)/C=C/C1=C(C)C=CC(C)=C1C
EC numbers: 5.5.1.M8

The same reaction in each source database:
- MetaCyc RXN-19136: chlorobactene => beta-isorenieratene
- ModelSEED rxn46502: Chlorobactene = beta-Isorenieratene
